A compound

## Properties
Formula: C12H4Cl6
Exact mass: 357.8444
Mol weight: 360.87

## Pathways
Dioxin degradation (map00621)

## Classification
Endocrine disrupting compounds > Dioxins and dioxin-like compounds > Mono-ortho PCBs

The compound described above: 2,3',4,4',5,5'-Hexachlorobiphenyl
KEGG compound C18122
Also called: PCB 167

## Cross-references
CAS: 52663-72-6
PubChem: 96024339
ChEBI: 81524
J-GLOBAL: J126.399D
